A compound

Properties:
  Formula: C8H10NO6P
  Exact mass: 247.0246
  Mol weight: 247.14

Reactions:
  this compound + H2O <=> Pyridoxal + Orthophosphate (R00173, EC 3.1.3.74)
  ATP + Pyridoxal <=> ADP + this compound (R00174, EC 2.7.1.35)
  Pyridoxamine phosphate + H2O + Oxygen <=> this compound + Ammonia + Hydrogen peroxide (R00277, EC 1.4.3.5)
  Pyridoxine phosphate + Oxygen <=> Hydrogen peroxide + this compound (R00278, EC 1.4.3.5)
  Pyridoxamine phosphate + Pyruvate <=> this compound + D-Alanine (R01147)
  Pyridoxamine phosphate + 2-Oxoglutarate <=> this compound + D-Glutamate (R01580, EC 2.6.1.54)
  D-Glyceraldehyde 3-phosphate + D-Ribulose 5-phosphate + L-Glutamine <=> this compound + L-Glutamate + Orthophosphate + 3 H2O (R07456, EC 4.3.3.6)
  D-Ribose 5-phosphate + D-Glyceraldehyde 3-phosphate + Ammonia <=> this compound + 4 H2O + Orthophosphate (R10088, EC 4.3.3.6)
  D-Ribose 5-phosphate + D-Glyceraldehyde 3-phosphate + L-Glutamine <=> this compound + L-Glutamate + 3 H2O + Orthophosphate (R10089, EC 4.3.3.6)
  this compound + L-Histidine <=> 4-Amino-2-methyl-5-(phosphooxymethyl)pyrimidine (R10686)

Pathways:
  Thiamine metabolism (map00730)
  Vitamin B6 metabolism (map00750)
  Metabolic pathways (map01100)
  Biosynthesis of cofactors (map01240)
  Vitamin digestion and absorption (map04977)

Modules:
  Pyridoxal phosphate biosynthesis, erythrose-4P => pyridoxal-P (M00124)
  Thiamine biosynthesis, pyridoxal-5P => TMP/thiamine/TPP (M00898)
  Pyridoxal phosphate biosynthesis, R5P + glyceraldehyde-3P + glutamine => pyridoxal-P (M00916)

Classification:
  Compounds with biological roles > Vitamins and cofactors > Cofactors > Coenzymes
  Anatomical Therapeutic Chemical (ATC) classification > A ALIMENTARY TRACT AND METABOLISM > A11 VITAMINS > A11H OTHER PLAIN VITAMIN PREPARATIONS > A11HA Other plain vitamin preparations > A11HA06 this compound

Name of this compound: Pyridoxal phosphate
KEGG compound C00018
Also called: Pyridoxal 5'-phosphate; Pyridoxal 5-phosphate; PLP

Comment:
  ATC code: A11HA06
  Drug group: DG00132

Cross-references:
  CAS: 54-47-7
  PubChem: 3320
  ChEBI: 18405
  KNApSAcK: C00007503
  PDB-CCD: PLP[PDBj]
  NIKKAJI: J10.690I
